Pathway figure: Involvement of LOAD risk factors at the BBB
Paper: Endo-lysosomal dysregulations and late-onset Alzheimer’s disease: impact of genetic risk factors. Zoë P. Van Acker, et al. Mol Neurodegener. 2019;14:20. PMC6547588, F5
Text mining of the figure suggests these Homo sapiens genes: APOE, ABCB1, RAC1, LRP1, PICALM, CD2AP

Caption: Involvement of LOAD risk factors at the BBB. Transport of Aβ through endothelial transcytosis is PICALM-dependent and a major pathway for clearing Aβ from the brain. Aβ-bound ApoE and free Aβ bind the low density lipoprotein receptor-related protein 1 (LRP1) that associates with PICALM during transcytosis. CD2AP contributes in the upkeep of BBB integrity through a process hypothesized to involve its binding-partner Rac1. Endothelial CD2AP further interacts with VCAM (CD106) and ICAM-1 (CD54), affecting immune cell extravasation
